Curated lipid reactions of one Mus musculus enzyme (SwissLipids):

- estrone + NADPH + H(+) => 17beta-estradiol + NADP(+) [RHEA:24618]

Name of this entry: Hsd17b7 (3-keto-steroid reductase/17-beta-hydroxysteroid dehydrogenase 7, O88736, 1), Mus musculus.